EC 1.10.3.1: catechol oxidase (BRENDA) (part 6 of 6)
Reaction: 2 catechol +

de Oliveira Carvalho, J.; Orlanda, J.F.F. Heat stability and effect of pH on enzyme activity of polyphenol oxidase in buriti (Mauritia flexuosa Linnaeus f.) fruit extract (2017), Food Chem., 233, 159-163 .
Organisms: Mauritia flexuosa
Natural substrates and products: 2 catechol + O2 -> 2 1,2-benzoquinone + 2 H2O
Inhibitors (-): PPO activity is more effectively inhibited in an acid than in an alkaline pH
Source tissue: fruit (ripe)
pH optimum: 7
Temperature optimum: 35 °C
Thermal stability: 57 °C (crude enzyme extract, loss of 11.57% activity after 20 min); 67 °C (crude enzyme extract, loss of about 50% activity after 20 min); 77 °C (crude enzyme extract, loss of 59.93% activity after 20 min)
Names used: polyphenol oxidase; PPO

Hua, Y.; Shen, G.; Liu, D. Characterization of polyphenol oxidase extracted from white radish (2014), Mod. Food Sci. Technol., 30, 69-73 .
Organisms: Raphanus sativus
Natural substrates and products: 2 catechol + O2 -> 2 1,2-benzoquinone + 2 H2O
Inhibitors (-): ascorbate; isoascorbate; L-cysteine
KM: 53.8 mM for catechol (pH 6.0, 40°C)
Specific activity: 9.8 µmol/min/mg (pH 6.0, 40°C, enzyme extract)
Source tissue: root
pH optimum: 6 (with substrate catechol)
Temperature optimum: 40 °C (with substrate catechol)
Thermal stability: 80 °C (complete inactivation after 3.5 min); 90 °C (complete inactivation after 2.5 min)
Names used: polyphenol oxidase; PPO

Mandal, L.; Mandal, S.; Mohanta, S. Syntheses, crystal structures, magnetochemistry and catechol oxidase activity of a tetracopper(II) compound and a new type of dicopper(II)-based 1D coordination polymer (2017), New J. Chem., 41, 4689-4701 .
Organisms: synthetic construct
Substrates and products: 3,5-di-tert-butyl catechol + O2 -> 3,5-di-tert-butyl-o-quinone
Function: metabolism (tetracopper(II) cluster [CuII4L2(my3-OH)2(NCO)4] 2H2O and one-dimensional coordination polymer [[[CuII2L(my1,1-N3)]2(my1,1-N3)2](my1,3-N3)2]n derived from a Schiff base are functional models for catechol oxidase activity in N,N-dimethylformamide (DMF) and acetonitrile, with Kcat values around 15 per h for cluster [CuII4L2(m3-OH)2(NCO)4] 2H2O and 13 per h for polymer [[[CuII2L(m1,1-N3)]2(m1,1-N3)2](m1,3-N3)2]n)
Crystal structure: cluster [CuII4L2(my3-OH)2(NCO)4] 2H2O and one-dimensional coordination polymer [[[CuII2L(my1,1-N3)]2(my1,1-N3)2](my1,3-N3)2]n

Sarkar, N.; Harms, K.; Frontera, A.; Chattopadhyay, S. Importance of C-H...pi interactions in stabilizing the syn/anti arrangement of pendant alkoxy side arms in two manganese(IV) Schiff base complexes Exploration of catechol oxidase and phenoxazinone synthase like actIVities (2017), New J. Chem., 41, 8053-8065 .
Organisms: synthetic construct
Substrates and products: 3,5-di-tert-butylcatechol + O2 -> 3,5-di-tert-butyl-o-benzoquinone + H2O
Function: metabolism (octahedral manganese(IV) complexes [Mn(HL1)(L1)(NCS)]n and [Mn(HL2)2(OH)Cl] (where HL1 = 1-(5-hydroxy-3-oxapentyliminomethyl)-3-ethoxyphenol and HL2 = 1-(5-hydroxy-3-oxapentyliminomethyl)-4-chlorophenol) exhibit catechol oxidase and phenoxazinone synthase like activities. Unconventional C-H...pi(SCN) interactions play a key role in stabilizing the syn arrangement of the ligand pending arms in [Mn(HL1)(L1)(NCS)]n, whereas conventional C-H...pi(phe) interactions favour the anti arrangements in [Mn(HL2)2(OH)Cl])
Crystal structure: complexes [Mn(HL1)(L1)(NCS)]n and [Mn(HL2)2(OH)Cl]